Organism: Ralstonia eutropha H16
Source: RegPrecise 3
Regulator type: Transcription factor
Regulation mode: activator (repressor)
Size: 1 genes in 1 operons
Method: comparative genomics reconstruction; positions are relative to the first gene's start codon

Regulated operons:
- PF01042. Site: ACCTCAATTTAGGTTGAGGT at -73 (score 6.4). Genes: PF01042 (H16_B2318): Endoribonuclease L-PSP.

Regulon: SoxR regulon
Biological process: Superoxide stress response
Effector: Paraquat
Regulator family: MerR
Regulator locus tag: H16_B2319
Regulog: SoxR - Ralstonia
